VOPP1 (Homo sapiens): relations recorded in Comparative Toxicogenomics Database
This database curates links between chemicals and genes. Its gene-to-gene pairs are inferred by rule, often only because both genes are linked to the same chemical, so the cited papers may not show a direct effect.

VOPP1 has its expression controlled by INS [PMID 28628672]; NOG [PMID 27188386]; TP53 [PMID 19946333].
VOPP1 is affected by 2,3,7,8-tetrachlorodibenzodioxine [PMID 22574217]; 3-isobutyl-1-methyl-7H-xanthine [PMID 28628672]; 4,4'-sulfonyldiphenol [PMID 28628672]; N(alpha)-methyl-L-tryptophan [PMID 31054353]; Salinomycin [PMID 19682730]; acrolein [PMID 32699268, 32845096]; all-trans-retinoic acid [PMID 33167477]; alpha-pinene [PMID 32699268]; benzene [PMID 19162166]; benzo[a]pyrene [PMID 19770486, 27901495, 32234424, 32417428]; bisphenol A [PMID 31601247]; bisphenol F [PMID 28628672]; dexamethasone [PMID 28628672]; dorsomorphin [PMID 27188386]; doxorubicin [PMID 18510171, 29803840]; fulvestrant [PMID 31601247]; indometacin [PMID 28628672]; isotretinoin [PMID 20436886]; lead(0) [PMID 28903495]; ozone [PMID 32699268, 32845096]; sodium arsenite [PMID 34032870]; trichostatin A [PMID 26272509, 27188386]; valproic acid [PMID 19101580, 29154799]; volatile organic compound [PMID 32699268].